Pathway: dUMP biosynthesis
Organism: Burkholderia orbicola (strain MC0-3)

Class: Pyrimidine metabolism

Sub-pathway: dUMP from dCTP (dUTP route)
Step 1 of 2: dCTP deaminase, gene dcd (Bcenmc03_2438), UniProt B1JWR9, EC 3.5.4.13
  dCTP + H2O + H(+) = dUTP + NH4(+) [RHEA:22680]
  Evidence for the pathway: by sequence model
Step 2 of 2: Deoxyuridine 5'-triphosphate nucleotidohydrolase, gene dut (Bcenmc03_2540), UniProt B1JXC6, EC 3.6.1.23
  dUTP + H2O = dUMP + diphosphate + H(+) [RHEA:10248]
  Cofactors: Mg(2+)
  Function: This enzyme is involved in nucleotide metabolism: it produces dUMP, the immediate precursor of thymidine nucleotides and it decreases the intracellular concentration of dUTP so that uracil cannot be incorporated into DNA.
  Evidence for the pathway: by sequence model
